hsa-let-7d-3p
Homo sapiens, miRTarBase

Content: experimentally tested microRNA to target interactions; genes are those of the organism named

Weak evidence from CLASH, PMID 23622248 (1):
- CAPN15 (calpain 15)

Weak evidence from HITS-CLIP, PMID 19536157 (1):
LINC00598

Weak evidence from HITS-CLIP, PMID 23313552 (2):
FAM20B HOOK3

Weak evidence from PAR-CLIP, PMID 20371350 (1):
- GTF3C4 (general transcription factor IIIC subunit 4)

Weak evidence from PAR-CLIP, PMID 22012620 (1):
- QKI (QKI, KH domain containing RNA binding)

Weak evidence from PAR-CLIP, PMID 22100165 (1):
SNRPD3

Weak evidence from PAR-CLIP, PMID 26701625 (1):
- CELF1 (CUGBP Elav-like family member 1)

Weak evidence from PAR-CLIP, PMID 27292025 (1):
- PDE2A (phosphodiesterase 2A)
